Chorismate biosynthesis in Exiguobacterium artemiae (strain DSM 17290 / CCUG 55495 / CIP 109462 / JCM 13490 / 255-15) (Exiguobacterium sibiricum)

Class: Metabolic intermediate biosynthesis

Sub-pathway: chorismate from D-erythrose 4-phosphate and phosphoenolpyruvate
Step 2 of 7: 3-dehydroquinate synthase, gene aroB (Exig_1794), UniProt B1YI19, EC 4.2.3.4
  7-phospho-2-dehydro-3-deoxy-D-arabino-heptonate = 3-dehydroquinate + phosphate [RHEA:21968]
  Cofactors: Co(2+), Zn(2+), NAD(+)
  Location: Cytoplasm
  Function: Catalyzes the conversion of 3-deoxy-D-arabino-heptulosonate 7-phosphate (DAHP) to dehydroquinate (DHQ).
  Evidence for the pathway: by sequence model
Step 4 of 7: Shikimate dehydrogenase (NADP(+)), gene aroE (Exig_0765), UniProt B1YKR3, EC 1.1.1.25
  shikimate + NADP(+) = 3-dehydroshikimate + NADPH + H(+) [RHEA:17737]
  Evidence for the pathway: by sequence model
Step 7 of 7: Chorismate synthase, gene aroC (Exig_1795), UniProt B1YI20, EC 4.2.3.5
  5-O-(1-carboxyvinyl)-3-phosphoshikimate = chorismate + phosphate [RHEA:21020]
  Cofactors: FMNH2
  Function: Catalyzes the anti-1,4-elimination of the C-3 phosphate and the C-6 proR hydrogen from 5-enolpyruvylshikimate-3-phosphate (EPSP) to yield chorismate, which is the branch point compound that serves as the starting substrate for the three terminal pathways of aromatic amino acid biosynthesis. This reaction introduces a second double bond into the aromatic ring system.
  Evidence for the pathway: by sequence model
